# GPHA2
Organism: Homo sapiens
Identifier: Q96T91
Protein name: Glycoprotein hormone alpha-2

Regulation collected from pathway and interaction resources:
E2F4 (Transcription factor E2F4) regulates transcription of GPHA2 [HTRIdb; PMID 17531812]
FOXP3 (Forkhead box protein P3) regulates transcription of GPHA2 [HTRIdb; PMID 20554955]

Intercellular roles and location: adhesion, cell adhesion, extracellular, ligand, plasma membrane, secreted